Caption: ABA metabolism pathway. Zeaxanthin conversion into violaxanthin is catalyzed by zeaxanthin epoxidase (ZEP). ABA4 is involved in the synthesis of neoxanthin, which is then cis-isomerized, together with violaxanthin, by an unknown isomerase. Carotenoid cleavage is catalyzed by a family of 9-cis-epoxycarotenoid dioxygenases (NCED) to form xanthoxin. Xanthoxin moves to the cytosol by an unknown mechanism and is converted into abscisic aldehyde by a short-chain dehydrogenase reductase (SDR1), which is then oxidized into ABA by an abscisic aldehyde oxidase (AAO3). Sulfuration of AAO3 molybdenum co-factor by ABA3 is necessary for enzyme activity. The 8′-hydroxylation by CYP707A enzymes is thought to be the predominant pathway for ABA catabolism. Hydroxy-groups of ABA and its catabolites, phaseic acid (PA), neoPA, and dihydrophaseic acid (DPA) are targets for conjugation. ABA-glucose ester is formed by ABA glucosyltransferases (UGT) and hydrolyzed by glucosidases, including BG1 and BG2.
Paper: ABA crosstalk with ethylene and nitric oxide in seed dormancy and germination. Erwann Arc, et al. Front Plant Sci. 2013;4:63. PMC3607800, F1
Pathway figure: ABA metabolism pathway
